ZDB-PUB-180809-8 Abducens nucleus
GO-CAM causal activity model. Organism: Danio rerio.
Gene products: mafba, pcdh17

Activities in causal order:
1. activity of mafba [PMID 30089266]
   is causally upstream of or within abducens nucleus development [PMID 30089266]

2. activity of pcdh17 [PMID 30089266]
   is causally upstream of or within step 3 (axon guidance) [PMID 30089266]

3. axon guidance
   occurs in: abducens motor nucleus [PMID 30089266]

4. activity of pcdh17 [PMID 30089266]
   is causally upstream of or within step 5 (axon extension) [PMID 30089266]

5. axon extension
   occurs in: abducens motor nucleus [PMID 30089266]